MNXR96192: UDP-GlcNAc:betaGal beta-1,3-N-acetylglucosaminyltransferase 3, Golgi apparatus

Reaction: Globoside (homo sapiens) + N-acetyl-D-galactosamine = penicillin G + H2O
Not balanced or not checked.
Compounds:
- Globoside (homo sapiens) (MNXM1104520; biggM:gbside_hs), C45H79N2O23*, charge 0, SMILES [*]C(=O)N[C@@H](CO[C@@H]1O[C@H](CO)[C@@H](O[C@@H]2O[C@H](CO)[C@H](O[C@H]3O[C@H](CO)[C@H](O)[C@H](O[C@@H]4O[C@H](CO)[C@H](O)[C@H](O)[C@H]4NC(C)=O)[C@H]3O)[C@H](O)[C@H]2O)[C@H](O)[C@H]1O)[C@H](O)/C=C/CCCCCCCCCCCCC
- N-acetyl-D-galactosamine (MNXM1105933; chebi:28037), C8H15NO6, charge 0, SMILES CC(=O)N[C@H]1C(O)O[C@H](CO)[C@H](O)[C@@H]1O
- penicillin G (MNXM1812; chebi:51354), C16H17N2O4S, charge -1, SMILES CC1(C)S[C@@H]2[C@H](NC(=O)CC3=CC=CC=C3)C(=O)N2[C@H]1C(=O)[O-]
- H2O (WATER; mnx:WATER), H2O, charge 0, SMILES [H]O[H]

The same reaction in each source database:
- BiGG B3GNT36g (UDP-GlcNAc:betaGal beta-1,3-N-acetylglucosaminyltransferase 3, Golgi apparatus): H2O H2O + Beta GalNAc globoside (homo sapiens) = N-Acetyl-D-galactosamine + Globoside (homo sapiens)
